Organism: Mus musculus

Receptors in cell-cell communication lists:
1. Il6st (Interleukin-6 receptor subunit beta): listed by Baccin 2020, CellTalkDB, ConnectomeDB2025, NicheNet v1, OmniPath ligrecextra, Skelly 2018; inferred from the human pair; stimulation; Cytokine; secreted ligand; curators' verdict: not expressed; PMID 9716487, 26187859, 16051226, 9568895, 16036214, 14527405, 17145710, 36930708, 12707269, 10811661, 9143707
2. Lifr (Leukemia inhibitory factor receptor): listed by Baccin 2020, CellTalkDB, ConnectomeDB2025, NicheNet v1, OmniPath ligrecextra, Skelly 2018; stimulation; Cytokine; secreted ligand; curators' verdict: not expressed; PMID 11730732, 12601009, 16051226, 22595692, 26192618, 7521688, 36930708, 21840487, 9852103, 19833085, 9716487, 11306493, 8999038, 8662595, 24857661, 7512720, 9143707, 10428964, 23331499, 24710148
3. Cntfr (Ciliary neurotrophic factor receptor subunit alpha): listed by NicheNet v1; predicted
4. Il6st+Lifr: listed by LIANA mouse consensus
5. Lifr+Il6st: listed by CellChatDB v2; LIFR signalling; secreted signaling; KEGG: mmu04060
6. Lrp1 (Prolow-density lipoprotein receptor-related protein 1): listed by ConnectomeDB2025; inferred from the human pair; PMID 36028175

Ligand: Lif
Protein name: Leukemia inhibitory factor